Pathway figure: Creating vessel elements in vitro: Towards a comprehensive understanding of the molecular basis of xylem vessel element differentiation
Paper: Creating vessel elements in vitro: Towards a comprehensive understanding of the molecular basis of xylem vessel element differentiation. Tian Tian Tan, et al. Plant Biotechnol (Tokyo). 2019;36(1):1-6. PMC6566013, F2
Candidate Homo sapiens genes, from OCR of the figure and alias matching: BIN2, PIN1
